1-heptadecene biosynthetic gene cluster from Moorea producens 3L (MIBiG BGC0001163)

Organism: Moorea producens 3L (NCBI taxon 489825)
Biosynthetic class: PKS, Type I
Locus: GL890825.1, positions 308353-317651
Annotation: completeness complete, quality questionable.

Compounds
- 1-heptadecene: C17H34, 238.2661 Da; SMILES CCCCCCCCCCCCCCCC=C; database ids pubchem:23217

Assembly line
Module 1 on LYNGBM3L_11280 (PKS modular): ketosynthase - acyltransferase - ketoreductase - Sulfotransferase - thioesterase - ACP

Operon: LYNGBM3L_11280, LYNGBM3L_11270

Genes, in cluster order
- LYNGBM3L_11270 (EGJ35087.1): Fatty-acyl-ACP ligase. role: activation / processing; domain order CAL_domain - ACP
- LYNGBM3L_11280 (EGJ35088.1): Polyketide synthase. role: activation / processing; domain order PKS_KS(Trans-AT-KS) - PKS_AT - PKS_KR - PKS_PP

References: PMID 24475038